# 11-Oxo-beta-amyrin
KEGG compound C19943
Also called: 3beta-Hydroxyolean-12-en-11-one

[Properties]
Formula: C30H48O2
Exact mass: 440.3654
Mol weight: 440.70

[Reactions]
11alpha-Hydroxy-beta-amyrin + [Reduced NADPH---hemoprotein reductase] + Oxygen <=> 11-Oxo-beta-amyrin + 2 H2O + [Oxidized NADPH---hemoprotein reductase] (R09816, EC 1.14.14.152, 1.14.13.134)
beta-Amyrin + 2 [Reduced NADPH---hemoprotein reductase] + 2 Oxygen <=> 11-Oxo-beta-amyrin + 3 H2O + 2 [Oxidized NADPH---hemoprotein reductase] (R09817, EC 1.14.14.152, 1.14.13.134)
11-Oxo-beta-amyrin + Oxygen + [Reduced NADPH---hemoprotein reductase] <=> 30-Hydroxy-11-oxo-beta-amyrin + [Oxidized NADPH---hemoprotein reductase] + H2O (R10313, EC 1.14.14.115, 1.14.13.173)
11-Oxo-beta-amyrin + 3 Oxygen + 3 [Reduced NADPH---hemoprotein reductase] <=> Glycyrrhetinate + 3 [Oxidized NADPH---hemoprotein reductase] + 4 H2O (R10316, EC 1.14.14.115, 1.14.13.173)

[Cross-references]
PubChem: 135626409
